# myo-inositol-pentakisphosphate phosphohydrolase
KEGG reaction R13243

Equation:
D-myo-Inositol 1,2,4,5,6-pentakisphosphate + H2O <=> 1D-myo-Inositol 1,2,5,6-tetrakisphosphate + Orthophosphate

Compounds:
* H2O (C00001, H2O)
* Orthophosphate (C00009, H3PO4)
* D-myo-Inositol 1,2,4,5,6-pentakisphosphate (C04563, C6H17O21P5)
* 1D-myo-Inositol 1,2,5,6-tetrakisphosphate (C22851, C6H16O18P4)

Substrate-product pairs:
* D-myo-Inositol 1,2,4,5,6-pentakisphosphate / 1D-myo-Inositol 1,2,5,6-tetrakisphosphate (RC00078)

Enzymes:
* multiple inositol-polyphosphate phosphatase (EC 3.1.3.62)

Orthologs:
* multiple inositol-polyphosphate phosphatase / 2,3-bisphosphoglycerate 3-phosphatase (MINPP1, K03103): human MINPP1; Arabidopsis AT1G09870
